Pathway figure: Metabolic requirements for the maintenance of self-renewing stem cells
Paper: Metabolic requirements for the maintenance of self-renewing stem cells. Keisuke Ito, et al. Nat Rev Mol Cell Biol. ;15(4):243-256. PMC4095859, F2

Caption: Hypoxic conditions and myeloid ecotropic viral integration site 1 (MEIS1) activate hypoxia-inducible factor 1α (HIF1α), which promotes glycolysis and HIF1α-dependent pyruvate dehydrogenase kinase (PDK) activation. PDK in turn prevents pyruvate oxidation by suppressing the pyruvate dehydrogenase (PDH) complex. Such hypoxic conditions are crucial for stem cell maintenance. In normoxic conditions, prolyl hydroxylases (PHDs) catalyse HIF1α hydroxylation in the presence of iron and α-ketoglutarate (αKG), and generate succinate in the process of hydroxylating Pro residues in HIF1α. Hydroxylated HIF1α is targeted for degradation by the von Hippel–Lindau (VHL) ubiquitin ligase complex. A group of αKG-dependent dioxygenases, the ten-eleven translocation (TET) proteins, catalyze the oxidation of 5-methylcytosine (5mC) to 5-hydroxymethylcytosine (5hmC) in the genome. TET proteins require iron for catalysis and oxidize prime substrates (such as 5mC into 5hmC) with coupled oxidation of αKG (the co-substrate) into succinate and CO2. TET deficiency in mice leads to skewed differentiation and enhanced repopulating capacity of haematopoietic stem cells (HSCs). Isocitrate dehydrogenase 1 (IDH1) catalyzes the oxidative decarboxylation of isocitrate to αKG and CO2. Dashed arrows indicate transport between mitochondria and the cytosol. G6P, glucose-6-phosphate; GLUT, glucose transporter; HK, hexokinase; LDH, lactate dehydrogenase; PFK, phosphofructokinase; PKM, pyruvate kinase muscle isozyme; PPP, pentose phospate pathway; OXPHOS, oxidative phosphorylation; TCA cycle, tricarboxylic acid cycle.
